A human signalling or metabolic network element (an asterisk marks a variant)

Definition
IB-CoA -- (ACADS,ACAD8,ACADM) >> (ECHS1,HADHA) >> HIBCH >> (HIBADH,HADH) >> ALDH6A1*

Steps
1. IB-CoA (2-Methylpropanoyl-CoA) is processed by (ACADS,ACAD8,ACADM), then (ECHS1,HADHA), then HIBCH, then (HIBADH,HADH).
2. The mutant ALDH6A1* fails to act on the product of (HIBADH,HADH).

Variants
* 4329v1 (ALDH6A1*)  ALDH6A1 deficiency

Metabolites
* Isobutyryl-CoA (C00630)

Genes
* ACADS; acyl-CoA dehydrogenase short chain (GeneID 35)
* ACAD8; acyl-CoA dehydrogenase family member 8 (GeneID 27034)
* ACADM; acyl-CoA dehydrogenase medium chain (GeneID 34)
* ECHS1; enoyl-CoA hydratase, short chain 1 (GeneID 1892)
* HADHA; hydroxyacyl-CoA dehydrogenase trifunctional multienzyme complex subunit alpha (GeneID 3030)
* HIBCH; 3-hydroxyisobutyryl-CoA hydrolase (GeneID 26275)
* HIBADH; 3-hydroxyisobutyrate dehydrogenase (GeneID 11112)
* HADH; hydroxyacyl-CoA dehydrogenase (GeneID 3033)
* ALDH6A1; aldehyde dehydrogenase 6 family member A1 (GeneID 4329)

Name of this network: ALDH6A1 deficiency in valine degradation
KEGG network element N00853, Homo sapiens
Type: Variant

Network maps
* Valine, leucine and isoleucine degradation (nt06024)

Diseases
* Methylmalonate semialdehyde dehydrogenase deficiency (H02285)

References
* Chambliss KL et al. Molecular characterization of methylmalonate semialdehyde dehydrogenase deficiency. J Inherit Metab Dis 23:497-504 (2000) doi:10.1023/A:1005616315087
